MNXR142533: diphosphoinositol-1,3,4,6-tetrakisphosphate diphosphohydrolase

Reaction: 1D-myo-inositol 1,3,4,5,6-pentakisphosphate (MNXM1104075) + phosphate (MNXM9) = Diphosphoinositol tetrakisphosphate (MNXM737091) + H2O (WATER)
Not balanced or not checked.

The same reaction in each source database:
- ModelSEED rxn13386 (diphosphoinositol-1,3,4,6-tetrakisphosphate diphosphohydrolase; PMI1346PH): H2O + Diphosphoinositol tetrakisphosphate = Phosphate + H+ + Inositol 1,3,4,5,6-pentakisphosphate
